Transcriptional regulation by RUNX1

Organism: Homo sapiens
Source: Reactome R-HSA-8878171

The RUNX1 (AML1) transcription factor is a master regulator of hematopoiesis (Ichikawa et al. 2004) that is frequently translocated in acute myeloid leukemia (AML), resulting in formation of fusion proteins with altered transactivation profiles (Lam and Zhang 2012, Ichikawa et al. 2013). In addition to RUNX1, its heterodimerization partner CBFB is also frequently mutated in AML (Shigesada et al. 2004, Mangan and Speck 2011).
The core domain of CBFB binds to the Runt domain of RUNX1, resulting in formation of the RUNX1:CBFB heterodimer. CBFB does not interact with DNA directly. The Runt domain of RUNX1 mediated both DNA binding and heterodimerization with CBFB (Tahirov et al. 2001), while RUNX1 regions that flank the Runt domain are involved in transactivation (reviewed in Zhang et al. 2003) and negative regulation (autoinhibition). CBFB facilitates RUNX1 binding to DNA by stabilizing Runt domain regions that interact with the major and minor grooves of the DNA (Tahirov et al. 2001, Backstrom et al. 2002, Bartfeld et al. 2002). The transactivation domain of RUNX1 is located C-terminally to the Runt domain and is followed by the negative regulatory domain. Autoinhibiton of RUNX1 is relieved by interaction with CBFB (Kanno et al. 1998).
Transcriptional targets of the RUNX1:CBFB complex involve genes that regulate self-renewal of hematopoietic stem cells (HSCs) (Zhao et al. 2014), as well as commitment and differentiation of many hematopoietic progenitors, including myeloid (Friedman 2009) and megakaryocytic progenitors (Goldfarb 2009), regulatory T lymphocytes (Wong et al. 2011) and B lymphocytes (Boller and Grosschedl 2014).
RUNX1 binds to promoters of many genes involved in ribosomal biogenesis (Ribi) and is thought to stimulate their transcription. RUNX1 loss-of-function decreases ribosome biogenesis and translation in hematopoietic stem and progenitor cells (HSPCs). RUNX1 loss-of-function is therefore associated with a slow growth, but at the same time it results in reduced apoptosis and increases resistance of cells to genotoxic and endoplasmic reticulum stress, conferring an overall selective advantage to RUNX1 deficient HSPCs (Cai et al. 2015).
RUNX1 is implicated as a tumor suppressor in breast cancer. RUNX1 forms a complex with the activated estrogen receptor alpha (ESR1) and regulates expression of estrogen-responsive genes (Chimge and Frenkel 2013).
RUNX1 is overexpressed in epithelial ovarian carcinoma where it may contribute to cell proliferation, migration and invasion (Keita et al. 2013).
RUNX1 may cooperate with TP53 in transcriptional activation of TP53 target genes upon DNA damage (Wu et al. 2013).
RUNX1 is needed for the maintenance of skeletal musculature (Wang et al. 2005).
During mouse embryonic development, Runx1 is expressed in most nociceptive sensory neurons, which are involved in the perception of pain. In adult mice, Runx1 is expressed only in nociceptive sensory neurons that express the Ret receptor and is involved in regulation of expression of genes encoding ion channels (sodium-gated, ATP-gated and hydrogen ion-gated) and receptors (thermal receptors, opioid receptor MOR and the Mrgpr class of G protein coupled receptors). Mice lacking Runx1 show defective perception of thermal and neuropathic pain (Chen CL et al. 2006). Runx1 is thought to activate the neuronal differentiation of nociceptive dorsal root ganglion cells during embryonal development possibly through repression of Hes1 expression (Kobayashi et al. 2012). In chick and mouse embryos, Runx1 expression is restricted to the dorso-medial domain of the dorsal root ganglion, to TrkA-positive cutaneous sensory neurons. Runx3 expression in chick and mouse embryos is restricted to ventro-lateral domain of the dorsal root ganglion, to TrkC-positive proprioceptive neurons (Chen AI et al. 2006, Kramer et al. 2006). RUNX1 mediated regulation of neuronally expressed genes will be annotated when mechanistic details become available.
PMID: 21091910, 16446141, 21906677, 12217689, 23442798, 16446142, 22150309, 12732176, 11257229, 9566865, 16446143, 23148227, 16024660, 25123279, 26165925, 15213471, 23613270, 19350569, 22201794, 19235904, 24449215, 15156186, 23045283

Parent pathway: Generic Transcription Pathway
Child pathways:
- Regulation of RUNX1 Expression and Activity
- RUNX1 regulates transcription of genes involved in differentiation of keratinocytes
- RUNX1 interacts with co-factors whose precise effect on RUNX1 targets is not known
- RUNX1 regulates transcription of genes involved in differentiation of HSCs
- RUNX1 regulates transcription of genes involved in BCR signaling
- RUNX1 regulates transcription of genes involved in interleukin signaling
- RUNX1 regulates expression of components of tight junctions
- RUNX1 regulates transcription of genes involved in differentiation of myeloid cells
- RUNX1 regulates transcription of genes involved in WNT signaling
- RUNX1 regulates genes involved in megakaryocyte differentiation and platelet function
- RUNX1 and FOXP3 control the development of regulatory T lymphocytes (Tregs)
- RUNX1 regulates estrogen receptor mediated transcription

Genes (sub-pathways included) (202): ABL1, ACTL6A, ACTL6B, ADRM1, AGO1, AGO2, AGO3, AGO4, ARID1A, ARID1B, ARID2, ASH2L, AUTS2, AXIN1, BLK, BMI1, CBFB, CBX2, CBX4, CBX6, CBX8, CCND1, CCND2, CCND3, CCNH, CDK6, CDK7, CLDN5, CR1, CREBBP, CSF2, CSNK2A1, CSNK2A2, CSNK2B, CTLA4, CTSK, CTSL, CTSV, DPY30, ELF1, ELF2, EP300, ESR1, FOXP3, GATA1, GATA2, GATA3, GP1BA, GPAM, H19, H2AB1, H2AC14, H2AC18, H2AC20, H2AC4, H2AC6, H2AC7, H2AJ, H2AX, H2AZ2, H2BC1, H2BC11, H2BC12, H2BC12L, H2BC13, H2BC14, H2BC15, H2BC17, H2BC21, H2BC26, H2BC3, H2BC4, H2BC5, H2BC9, H3-3A, H3C1, H3C15, H4C1, HDAC1, HIPK2, IFNG, IL2, IL2RA, IL3, ITCH, ITGA2B, KAT2B, KCTD6, KMT2A, KMT2B, KMT2C, KMT2D, LDB1, LGALS3, LIFR, LMO1, LMO2, MIR106A, MIR17, MIR18A, MIR20A, MIR215, MIR27A, MIR302B, MIR378A, MIR675, MNAT1, MOV10, MYB, MYL9, NFATC2, NFE2, NR4A3, OCLN, PAX5, PBRM1, PCGF5, PF4, PHC1, PHC2, PHC3, PML, PRKCB, PRKCQ, PRMT1, PRMT6, PSMA1, PSMA2, PSMA3, PSMA4, PSMA5, PSMA6, PSMA7, PSMB1, PSMB2, PSMB3, PSMB4, PSMB5, PSMB6, PSMB7, PSMC1, PSMC2, PSMC3, PSMC4, PSMC5, PSMC6, PSMD1, PSMD11, PSMD12, PSMD13, PSMD14, PSMD2, PSMD3, PSMD6, PSMD7, PSMD8, PTPN11, RBBP5, RING1, RNF2, RPS27A, RSPO3, RUNX1, RUNX2, RYBP, SCMH1, SEM1, SERPINB13, SETD1A, SETD1B, SIN3A, SIN3B, SMARCA2, SMARCA4, SMARCB1, SMARCC1, SMARCC2, SMARCD1, SMARCD2, SMARCD3, SMARCE1, SOCS3, SOCS4, SPI1, SRC, TAL1, TCF12, TCF3, THBS1, TJP1, TNFRSF18, TNRC6A, TNRC6B, TNRC6C, TP73, UBA52, UBB, UBC, WDR5, YAF2, YAP1, ZFPM1